Reaction: 2 S-adenosyl-L-homocysteine + dTDP-alpha-D-desosamine = 2 S-adenosyl-L-methionine + dTDP-3-amino-3,4,6-trideoxy-D-glucose
Not balanced or not checked.
Compounds:
- S-adenosyl-L-homocysteine (MNXM1102167; chebi:57856), C14H20N6O5S, charge 0, SMILES NC1=NC=NC2=C1N=CN2[C@@H]1O[C@H](CSCC[C@H]([NH3+])C(=O)[O-])[C@@H](O)[C@H]1O
- dTDP-alpha-D-desosamine (MNXM1556; chebi:63260), C18H30N3O13P2, charge -1, SMILES CC1=CN([C@H]2C[C@H](O)[C@@H](COP(=O)([O-])OP(=O)([O-])O[C@H]3O[C@H](C)C[C@H]([NH+](C)C)[C@H]3O)O2)C(=O)NC1=O
- S-adenosyl-L-methionine (MNXM1363767; chebi:59789), C15H23N6O5S, charge 1, SMILES C[S+](CC[C@H]([NH3+])C(=O)[O-])C[C@H]1O[C@@H](N2C=NC3=C2N=CN=C3N)[C@H](O)[C@@H]1O
- dTDP-3-amino-3,4,6-trideoxy-D-glucose (MNXM734117; seedM:cpd08708)

The same reaction in each source database:
- ModelSEED: 2 S-Adenosyl-L-methionine + dTDP-3-amino-3,4,6-trideoxy-D-glucose = 2 S-Adenosyl-homocysteine + 2 H+ + dTDP-D-desosamine
- ModelSEED: 2 S-Adenosyl-L-methionine + dTDP-3-amino-3,4,6-trideoxy-D-glucose = 2 S-Adenosyl-homocysteine + 2 H+ + dTDP-alpha-D-desosamine

Names: S-adenosyl-L-methionine:dTDP-3-amino-3,4,6-trideoxy-D-glucoseN-methyltransferase (dTDP-D-desosamine-forming)

Source identifiers: ModelSEED rxn04289, ModelSEED rxn14328
MetaNetX MNXR149573
